Organism: Homo sapiens

Regulation collected from pathway and interaction resources:
- AR (Androgen receptor) regulates transcription of [this gene product] [HTRIdb; PMID 20610535]
- FOXP3 (Forkhead box protein P3) regulates transcription of [this gene product] [HTRIdb; PMID 20554955]
- STAT6 (Signal transducer and activator of transcription 6) regulates transcription of [this gene product] [PAZAR; PMID 21828071]
- Transcription factors without a cited paper, each regulates transcription of [this gene product]: E2F1 [PAZAR, RegNetwork, TRED, DoRothEA confidence A]

Intercellular roles and location: intracellular

Target: PALD1
Identifier: Q9ULE6
Protein name: Paladin